# Wnt10b
Organism: Mus musculus
Protein name: Protein Wnt-10b

Ligands in cell-cell communication lists:
- A0A0R4J001: listed by OmniPath ligrecextra; inhibition
- B1ASC1: listed by OmniPath ligrecextra; stimulation
- Cer1 (Cerberus): listed by OmniPath ligrecextra; inhibition
- Dkk1 (Dickkopf-related protein 1): listed by OmniPath ligrecextra; inhibition; PMID 11448771, 17804805, 22807036
- Dkk2 (Dickkopf-related protein 2): listed by OmniPath ligrecextra; inhibition
- Dkk4 (Dickkopf-related protein 4): listed by OmniPath ligrecextra; inhibition
- Draxin (Draxin): listed by OmniPath ligrecextra; inhibition
- Frzb (Secreted frizzled-related protein 3): listed by OmniPath ligrecextra; inhibition
- Igfbp4 (Insulin-like growth factor-binding protein 4): listed by OmniPath ligrecextra; inhibition
- Notum (Palmitoleoyl-protein carboxylesterase NOTUM): listed by OmniPath ligrecextra; inhibition
- Porcn (Protein-serine O-palmitoleoyltransferase porcupine): listed by OmniPath ligrecextra; stimulation
- Rspo2 (R-spondin-2): listed by OmniPath ligrecextra; stimulation
- Rspo3 (R-spondin-3): listed by OmniPath ligrecextra; stimulation
- Rspo4 (R-spondin-4): listed by OmniPath ligrecextra; stimulation
- Serpinf1 (Pigment epithelium-derived factor): listed by OmniPath ligrecextra; inhibition
- Sfrp1 (Secreted frizzled-related protein 1): listed by OmniPath ligrecextra; inhibition
- Sfrp2 (Secreted frizzled-related protein 2): listed by OmniPath ligrecextra; inhibition
- Sfrp4 (Secreted frizzled-related sequence protein 4): listed by OmniPath ligrecextra; inhibition
- Sost (Sclerostin): listed by OmniPath ligrecextra; inhibition
- Sostdc1 (Sclerostin domain-containing protein 1): listed by OmniPath ligrecextra; inhibition
- Wif1 (Wnt inhibitory factor 1): listed by OmniPath ligrecextra; inhibition